Tyrosine
Pimephales promelas, Comparative Toxicogenomics Database, MeSH D014443

Effects on cell and tissue processes:
- [N-(1,3-dimethylbutyl)-N'-phenyl-p-phenylenediamine quinone affects amino acid metabolic process] which results in increased abundance of Tyrosine, in Liver (PMID 37451416)
